Complex: Axin-p53-HIPK2 complex
Species: Homo sapiens
Database: CORUM
Description: Axin stimulates the transcriptional activity of p53 selectively toward some of the p53 target genes, and induces p53-dependent cell death through facilitating HIPK2 phosphorylation of Ser(46).
Functions: nucleus; regulation of DNA-templated transcription; apoptotic process; response to radiation; regulation of RNA biosynthetic process
Purification: anti bait coimmunoprecipitation
Reference: PMID 15526030

Subunits (3):
- HIPK2 (homeodomain interacting protein kinase 2): Homeodomain-interacting protein kinase 2
- TP53 (tumor protein p53): Cellular tumor antigen p53
- AXIN1 (axin 1): Axin-1
